MNXR155496: Diacylglycerol acylhydrolase (20:5(5Z,8Z,11Z,14Z,17Z)/18:1(9Z))

Reaction: 1,2-Diacyl-sn-glycerol(20:5(5Z,8Z,11Z,14Z,17Z)/18:1(9Z)) + H2O = 1-acylglycerol (20:5(5Z,8Z,11Z,14Z,17Z)) + (9Z)-octadecenoate
Not balanced or not checked.

The same reaction in each source database:
- BiGG DAGAH_EPA_OLE_c (Diacylglycerol acylhydrolase (20:5(5Z,8Z,11Z,14Z,17Z)/18:1(9Z))): H+ + Octadecenoate (n-C18:1) + 1-acylglycerol (20:5(5Z,8Z,11Z,14Z,17Z)) = H2O H2O + 1,2-Diacyl-sn-glycerol(20:5(5Z,8Z,11Z,14Z,17Z)/18:1(9Z))
